ciliogenesis and neurogenesis enabled by adsl (D.rerio)
Organism: Danio rerio
Type: Gene Ontology causal activity model

Activities:
1. activity of adsl [PMID 35133277]
   is causally upstream of or within neurogenesis [PMID 35133277]

2. activity of adsl [PMID 35133277]
   is causally upstream of or within cilium assembly [PMID 35133277]

Gene products: adsl